Protein: nup189
Species: Schizosaccharomyces pombe
Database: Gene Ontology annotations (PomBase)
Regulator gene: SPAC1486.05, nucleoporin Nup98 and Nup96

Targets (1):
- nup189 (SPAC1486.05), nucleoporin Nup98 and Nup96: target of peptidase activity, experiment, PMID 26137436
